MNXR199738: reaction in the MetaNetX namespace

Reaction: an L-cysteinyl-[L-cysteinyl-carrier protein] (MNXM1089723) + (1R,2S)-2-methylcyclopropane-1-carboxyl-[ACPI domain within CurA polyketide synthase] (MNXM1562604) = holo ACPI domain within [CurA polyketide synthase] (MNXM1562826) + a 2-[(1R,2S)-2-methylcyclopropyl]-4,5-dihydro-1,3-thiazole-4-carboxyl--[L-cysteinyl-carrier protein] (MNXM1562991) + H(+) (MNXM1) + H2O (WATER)
Mass and charge balanced.

The same reaction in each source database:
- MetaCyc RXN-23045: (1R,2S)-2-methylcyclopropane-1-carboxyl-[ACPI domain within CurA polyketide synthase] + an L-cysteinyl-[L-cysteinyl-carrier protein] => a 2-[(1R,2S)-2-methylcyclopropyl]-4,5-dihydro-1,3-thiazole-4-carboxyl--[L-cysteinyl-carrier protein] + holo ACPI domain within [CurA polyketide synthase] + H2O + H+
